Pathway figure: Yeast platform for high-level synthesis of tetrahydroisoquinoline alkaloids
Paper: A yeast platform for high-level synthesis of tetrahydroisoquinoline alkaloids. Michael E. Pyne, et al. Nat Commun. 2020;11:3337. PMC7335070, Fig. 3

Caption: a Formation of salsolinol (13) from acetaldehyde (12) and dopamine (2) occurs spontaneously in yeast strains engineered for dopamine production. b NCS-catalyzed formation of substituted THIQs through catabolism of endogenous amino acids via the Ehrlich pathway. Amino acids are converted to the respective aldehyde species via sequential transamination (Aro8/Aro9) and decarboxylation (Aro10) reactions. In the presence of dopamine (2) and NCS, aldehydes are converted to the corresponding substituted THIQs. Stereochemistry of non-canonical substituted THIQs is omitted. c Relative levels of substituted THIQs in yeast strains engineered for (S)-norcoclaurine (3) production. Strain 1373 possesses the dopamine pathway and lacks an NCS biosynthetic enzyme. Refer to Fig. and Supplementary Data for genotypes of engineered strains. All of the depicted substituted THIQs were synthesized de novo by strain LP295 and all subsequent engineered strains. Error bars represent the mean ± s.d. of n = 3 independent biological samples. Asterisk (*) denotes a significant increase or decrease (P < 0.05) in product titer relative to the precursor strain. Statistical differences between control and derivative strains were tested using two-tailed Student’s t-test. 4-HPAA 4-hydroxyphenylacetaldehyde, IAA indole acetaldehyde, 3-MB 3-methylbutanal, PAA phenylacetaldehyde, spont. spontaneous. Source data underlying Fig. 3c are provided in a Source Data file.
